ase (ZFIN:ZDB-GENE-070117-2133)
GO-CAM causal activity model. Organism: Danio rerio.

Annotated activities:
- ZDB-GENE-070117-2133 acts causally upstream of or within melanocyte migration [mutant phenotype: PMID 24173565]